Pathway figure: Biogenesis, release and uptake mechanisms of exosomes and their molecular constituents
Paper: Extracellular vesicles in prostate cancer: current understanding and future perspectives. Balaji Perumalsamy, et al. J Natl Cancer Cent. 2026 Jun;6(3). PMC13250529, F2
Automatic matches of the figure's words to Homo sapiens gene names (unchecked): RAB11B, CD9, CD81, CD63, FAS

Caption: The biogenesis, release and uptake mechanisms of exosomes and their molecular constituents. Exosomes have a lipid bilayer membrane composed of surface proteins (tetraspanins, integrins, immunomodulatory proteins, etc.) and various lipid molecules (ceramides, sphingomyelin, PI, etc.). The luminal section of the exosome primarily comprises nucleic acids (DNA, mRNA, miRNA, and lncRNA), proteins (heat shock proteins, cytoskeletal proteins, endosomal sorting complex required for transport components, and fusion proteins), as well as lipids, metabolites, and growth factors that are involved in exosome formation and function. Exosome biogenesis begins when the plasma membrane invaginates the luminal side of the cell to generate early endosomes. Extracellular constituents and cell surface receptors enter endosomes during the formation process. With the transfer of cytoplasmic substitutes from the nucleus, Golgi apparatus, endoplasmic reticulum, and mitochondria, a second luminal invagination occurs at late sorting endosomes, resulting in luminal vesicles containing these cytoplasmic cargos inside the MVBs. These MVBs can then combine with lysosomes to break down their contents and make them available for cellular recycling. However, in the exosome biogenesis pathway, these MVBs are transported to the plasma membrane, and exocytosis occurs, releasing exosomes from the cells into the extracellular matrix space. At the same time, exosomes are available for distant or nearby recipient cells to take up. Exosome uptake occurs in recipient cells through various mechanisms, including direct ligand-receptor interactions, caveolin‒clathrin-mediated endocytosis, plasma membrane fusion, and phagocytosis. Thus, their cargo is transferred to the nucleus when they enter exosomes, and Golgi apparatus transforms their functional characteristics. ER, endoplasmic reticulum; MHC, major histocompatibility complex; MVBs, multivesicular bodies; PM, plasma membrane
